Curated chemical-gene interactions, Comparative Toxicogenomics Database
Organism: organism not stated

Interactions in context:
- the compound metabolite affects the reaction [ESR1 protein binds to NCOA2 protein] (PMID 16546889)

Compound: terics (MeSH C021754)
